Curated chemical-gene interactions, Comparative Toxicogenomics Database
Organism: Rattus norvegicus

Interactions in context:
- CYP1A1 protein affects the metabolism of the compound (PMID 15744758)

Compound: chlorotrifluoroethylene (MeSH C016304)
